Cinchonic acid (cpd03837) in ModelSEED biochemistry

formula C10H6NO2, charge -1, mass 172.0; SMILES O=C([O-])c1ccnc2ccccc12; InChIKey VQMSRUREDGBWKT-UHFFFAOYSA-M

Synonyms: 4-Quinolinecarboxylic acid; 4-quinolinecarboxylic acid; Quinoline-4-carboxylate; Quinoline-4-carboxylic acid; quinoline-4-carboxylate; quinoline-4-carboxylic acid; quinoline-4-carboxylic acid anion; quinoline-4-carboxylic acid(1-)

KEGG C06414; MetaCyc QUINOLINE-4-CARBOXYLATE; ChEBI 58440

Consumed in:
- H2O + Cinchonic acid + A <=> 2(1H)-Quinolinone + AH2 (rxn06873, EC 1.3.99.19)
- H2O + Cinchonic acid + A <=> AH2 + 2-Oxo-1,2-dihydroquinoline-4-carboxylate (rxn12006, EC 1.3.99.19)
- H2O + Cinchonic acid + Acceptor <=> 2-Oxo-1,2-dihydroquinoline-4-carboxylate + Donor-H2 (rxn17235, EC 1.3.99.19)
- H2O + Cinchonic acid + Sulfur-Acceptors <=> 2 H+ + 2-Oxo-1,2-dihydroquinoline-4-carboxylate + Donor-H2 (rxn48943)